# Uroplakin-3
Organism: Homo sapiens
Source: UniProt family, family

Members (4):
1. UPK3A, UPK3B, UPK3BL1, UPK3BL2